BirA regulon
Caldicellulosiruptor saccharolyticus DSM 8903, RegPrecise 3

Biological process: Biotin biosynthesis
Effector: Biotin
Regulator family: BirA
Regulator locus tag: Csac_0109
Regulog: BirA - Thermoanaerobacterales
Regulator type: Transcription factor
Regulation mode: repressor
Size: 5 genes in 3 operons
Method: comparative genomics reconstruction; positions are relative to the first gene's start codon

Regulated operons:
Operon bioY2
  Site: TAGTAAAC-(16)-GTTTACTT at -48 (score 7)
  bioY2 (Csac_0198): Substrate-specific component BioY of biotin ECF transporter
Operon bioB
  Site: CAGTAAAT-(16)-GTTTACTA at -102 (score 6.3)
  bioB (Csac_0307): Biotin synthase (EC 2.8.1.6)
Operon bioY3-bioD-bioA
  Site: TAGTAAAC-(16)-GTTGACAT at -73 (score 7.6)
  bioY3 (Csac_0304): Substrate-specific component BioY of biotin ECF transporter
  bioD (Csac_0305): Dethiobiotin synthetase (EC 6.3.3.3)
  bioA (Csac_0306): Adenosylmethionine-8-amino-7-oxononanoate aminotransferase (EC 2.6.1.62)
